Ortholog: potassium channel subfamily K member 6
KEGG ortholog K04917
Symbol: KCNK6, K2P6.1

[Functional classification]
  KEGG Orthology (KO) > Brite Hierarchies > Protein families: signaling and cellular processes > Ion channels
  Ion channels > Voltage-gated cation channels > Potassium channel, two-pore domain (K2P)

[Genes in model organisms]
  Homo sapiens (human): KCNK6
  Mus musculus (house mouse): Kcnk6
  Rattus norvegicus (rat): Kcnk6
  Danio rerio (zebrafish): kcnk6

[Cross-references]
  GO: 0022841
  TC: 1.A.1.8.3

[References]
  Pandit LM et al. TWIK-2 channel deficiency leads to pulmonary hypertension through a rho-kinase-mediated process. Hypertension 64:1260-5 (2014) PMID:25245387
